Regulon: sigI regulon
Species: Mycobacterium tuberculosis H37Rv
Database: Abasy Atlas
Regulator gene: ECF RNA polymerase sigma factor SigI

Activated targets (2):
- sigC, ECF RNA polymerase sigma factor SigC: strong evidence
- sigI, ECF RNA polymerase sigma factor SigI: strong evidence

Targets with no stated sign (19):
- lat, L-lysine-epsilon aminotransferase: weak evidence
- yrbE1A, membrane protein: weak evidence
- PPE43, PPE family protein PPE43: weak evidence
- ppe57, PPE family protein PPE57: weak evidence
- Rv3747, hypothetical protein: weak evidence
- idsB, polyprenyl synthetase IdsB: weak evidence
- icl, isocitrate lyase: weak evidence
- mce3R, transcriptional repressor Mce3R: weak evidence
- yrbE3A, integral membrane protein: weak evidence
- rpoB, DNA-directed RNA polymerase subunit beta: weak evidence
- glyA2, serine hydroxymethyltransferase: weak evidence
- PE34, PE family protein PE34: weak evidence
- Rv1116, hypothetical protein: weak evidence
- pks11, chalcone synthase: weak evidence
- Rv1374c, hypothetical protein: weak evidence
- PE22, PE family protein PE22: weak evidence
- Rv2307B, glycine-rich protein: weak evidence
- Rv1586c, phage integrase: weak evidence
- Rv1587c, hypothetical protein: weak evidence
